MNXR169667: reaction in the MetaNetX namespace

Reaction: 8,9-epoxy-(5Z,9E,11Z,14Z)-eicosatetraenoate (MNXM1102102) + H2O (WATER) = (8R)-hydroperoxy-(5Z,9E,11Z,14Z)-eicosatetraenoate (MNXM3200)
Mass and charge balanced.

The same reaction in each source database:
- Rhea 51344: (8R)-hydroperoxy-(5Z,9E,11Z,14Z)-eicosatetraenoate = 8,9-epoxy-(5Z,9E,11Z,14Z)-eicosatetraenoate + H2O
